MNXR196738: reaction in the MetaNetX namespace

Reaction: 3,5,7-Trioxododecanoyl-CoA (MNXM1372581) = 4-hydroxy-6-(2-oxoheptyl)pyran-2-one (MNXM22027) + CoA (MNXM727276)
Mass and charge balanced.

The same reaction in each source database:
- ModelSEED rxn42241: 3,5,7-Trioxododecanoyl-CoA = CoA + tetraketide pyrone
